Caption: Potential mechanisms of NaCl stress mitigation by application of exogenous NO. Excessive NaCl causes osmotic and oxidative stresses in plants. Salt stress induces ABA accumulation, which promotes H2O2 generation through NAD(P)H oxidase. Stress-induced H2O2 triggers generation of endogenous NO by activating NR (nitrate reductase) and NOS (nitric oxide synthase)-like enzymes. Exogenous application of NO to plants may enhance the biosynthesis of endogenous NO, as well as that of antioxidant enzymes through MAPK (mitogen-activated protein kinase) and other unknown signaling pathways. Exogenous NO supplementation to plants can also up-regulate genes involved in proline synthesis, such as P5CS1, and other stress-related genes responsible for NaCl tolerance, whereas it might down-regulate ProDH that is involved in proline catabolism. Exogenous NO treatment may also help balance osmotic homeostasis in plants under salt stress via the SOS (salt overly sensitive) pathway, by increasing plasma membrane H+-ATPase activity. APX, ascorbate peroxidase; AsA, ascorbic acid; CAT, catalase; GR, glutathione reductase; H2O2, hydrogen peroxide; P5CS1, δ1-pyrroline-5-carboxylate synthetase; ProDH, proline dehydrogenase; ROS, reactive oxygen species; SOD, superoxide dismutase; TFs, transcription factors.
Paper: Nitric Oxide Mitigates Salt Stress by Regulating Levels of Osmolytes and Antioxidant Enzymes in Chickpea. Parvaiz Ahmad, et al. Front Plant Sci. 2016;7:347. PMC4814448, FIGURE 5
Pathway figure: Mechanisms of NaCl stress mitigation by application of exogenous NO
